Organism: Homo sapiens

Regulation collected from pathway and interaction resources:
1. RACK1 (Small ribosomal subunit protein RACK1) activates [this gene product] [HINT, HuRI, IntAct, Lit-BM-17, SIGNOR; PMID 33961781, 35271311, 21988832, 32296183, 12388589, 26186194, 20573744]
2. TAL1 (T-cell acute lymphocytic leukemia protein 1) induces transcription of [this gene product] [HTRI, HTRIdb, DoRothEA confidence D; PMID 20028976]

Intercellular roles and location: intracellular
SIGNOR pathways: COVID-19 Causal Network; SARS-CoV STRESS GRANULES
NetPath pathways: Thymic stromal lymphopoietin (TSLP)

Target: LARP4B
Identifier: Q92615
Protein name: La-related protein 4B